A biosynthetic gene cluster
Organism: Tapinella panuoides (NCBI taxon 80604)
Biosynthetic class: other
Locus: EU711405.1
Annotation: completeness unknown, quality questionable, entry retired (Reference sequence contains only a single gene).

References: PMID 18805498, PMID 26496685

This cluster makes atromentin (MIBiG BGC0001256).

Compounds
atromentin: C18H12O6, 324.0634 Da; SMILES OC1=CC=C(C=C1)C1=C(O)C(=O)C(=C(O)C1=O)C1=CC=C(O)C=C1; database ids npatlas:NPA018419, pubchem:99148